LZTS2 (leucine zipper, putative tumor suppressor 2)
Signalling relations curated in SPIKE. Organism: Homo sapiens.

- Interacts with: GFI1B (IP) [PMID 16713569]; ZNF581 (IP) [PMID 16189514, 16713569]; ZNF512B (Y2H) [PMID 15231748]; PAK5 (IP) [PMID 16713569]; RBPMS (IP) [PMID 16189514, 16713569]; RHOXF2 (Y2H) [PMID 16189514]; TRAF2 (IP) [PMID 16189514, 16713569]; TRIM29 (IP) [PMID 16189514, 16713569]; RBFOX1 (Y2H) [PMID 16713569]; CCDC85B (Y2H) [PMID 16189514]